Reaction: Long-Chain-Esters (MNXM528007) + CoA (MNXM727276) = Fatty-Acyl-CoA (MNXM729262) + a long-chain fatty alcohol (MNXM731259)
Not balanced or not checked.
Compounds:
- Long-Chain-Esters (MNXM528007; seedM:cpd27423), C2H2O2*2, charge 0, SMILES [*]COC([*])=O
- CoA (MNXM727276; chebi:57287), C21H32N7O16P3S, charge -4, SMILES CC(C)(COP(=O)([O-])OP(=O)([O-])OC[C@H]1O[C@@H](N2C=NC3=C2N=CN=C3N)[C@H](O)[C@@H]1OP(=O)([O-])[O-])[C@@H](O)C(=O)NCCC(=O)NCCS
- Fatty-Acyl-CoA (MNXM729262; seedM:cpd27059), C22H31N7O17P3S*, charge -4, SMILES [*]C(=O)SCCNC(=O)CCNC(=O)[C@H](O)C(C)(C)COP(=O)([O-])OP(=O)([O-])OC[C@H]1O[C@@H](N2C=NC3=C(N)N=CN=C32)[C@H](O)[C@@H]1OP(=O)([O-])[O-]
- a long-chain fatty alcohol (MNXM731259; metacycM:Long-chain-alcohols), C13H27O*, charge 0, SMILES [*]CCCCCCCCCCCCCO

The same reaction in each source database:
- ModelSEED: Fatty-Acyl-CoA + Long-chain-alcohols = CoA + Long-Chain-Esters

Names: long-chain-alcohol O-fatty-acyltransferase; 2.3.1.75-RXN.c; acyl-CoA:long-chain-alcohol O-acyltransferase; wax synthase; wax-ester synthase
EC numbers: 2.3.1.75 (long-chain-alcohol O-fatty-acyltransferase)
Source identifiers: ModelSEED rxn17481
MetaNetX MNXR174049
